Reaction: 2 Fe(II)-[cytochrome c] + sulfur = 2 Fe(III)-[cytochrome c] + hydrogen sulfide
Not balanced or not checked.
Compounds:
- Fe(II)-[cytochrome c] (MNXM1090057; rheaG:10350)
- sulfur (MNXM1107418; chebi:26833), S, charge 0, SMILES S
- Fe(III)-[cytochrome c] (MNXM1090881; rheaG:14399)
- hydrogen sulfide (MNXM1366460; chebi:29919), HS, charge -1, SMILES [H][S-]

The same reaction in each source database:
- Rhea: hydrogen sulfide + 2 Fe(III)-[cytochrome c] = sulfur + 2 Fe(II)-[cytochrome c] + H(+)

Names: sulfide-cytochrome-c reductase (flavocytochrome c)
EC numbers: 1.8.2.3 (sulfide-cytochrome-c reductase (flavocytochrome c))
Source identifiers: Rhea 30223
MetaNetX MNXR166638
